MNXR162984: Transport of ThrPheArg, Extracellular

Reaction: PMF [side 1] + Threonyl-Phenylalanyl-Arginine [side 1] = PMF [side 2] + Threonyl-Phenylalanyl-Arginine [side 2]
Mass and charge balanced. Transport between compartments.
Compounds:
- PMF (MNXM01; mnx:PMF), H, charge 1, SMILES [H+]
- Threonyl-Phenylalanyl-Arginine (MNXM744914; biggM:thrphearg), C19H31N6O5, charge 1, SMILES C[C@@H](O)[C@@H](N)C(=O)N[C@@H](CC1=CC=CC=C1)C(=O)N[C@H](CCCNC(N)=[NH2+])C(=O)O

The same reaction in each source database:
- BiGG THRPHEARGt (Transport of ThrPheArg, Extracellular): H+ [cytosol] + Threonyl-Phenylalanyl-Arginine [cytosol] = H+ [extracellular] + Threonyl-Phenylalanyl-Arginine [extracellular]
